Complement C5 (Complement C5b, C5, UniProt P01031)

Organism: Homo sapiens

Function
Activation of C5 by a C5 convertase initiates the spontaneous assembly of the late complement components, C5-C9, into the membrane attack complex. C5b has a transient binding site for C6. The C5b-C6 complex is the foundation upon which the lytic complex is assembled.

Reactions it takes part in
Complement C5 => Complement C5a + Complement C5b

Regulation
C3C5 convertase (1) activates (+) Complement C5
C3C5 convertase (2) activates (+) Complement C5
[Complement factor B-b:Complement C3b:Properdin] activates (+) [Properdin:Complement factor B-b:Complement C3b:Complement C5]
[Properdin:Complement factor B-b:Complement C3b:Complement C5] activates (+) Complement C5a
[Properdin:Complement factor B-b:Complement C3b:Complement C5] activates (+) [Properdin:Complement C5b:Complement factor B-b:Complement C3b:Complement component C6]